5,7-dihydroxy-2-methyl-8-(4-(3-hydroxy-1-methyl)-piperidinyl)-4H-1-benzopyran-4-one
Mus musculus, Comparative Toxicogenomics Database, MeSH C573233

5,7-dihydroxy-2-methyl-8-(4-(3-hydroxy-1-methyl)-piperidinyl)-4H-1-benzopyran-4-one affects the expression of mRNA:
- Fabp4, Fasn, Gata2, Pparg, Srebf1, Wnt3a (PMID 24646949)

5,7-dihydroxy-2-methyl-8-(4-(3-hydroxy-1-methyl)-piperidinyl)-4H-1-benzopyran-4-one affects the expression of protein:
- Cebpa, Fabp4, Fasn, Pparg, Slc2a4 (PMID 24646949)

5,7-dihydroxy-2-methyl-8-(4-(3-hydroxy-1-methyl)-piperidinyl)-4H-1-benzopyran-4-one affects the phosphorylation of protein:
- Akt1, Eif4ebp3, Mtor (PMID 24646949)

5,7-dihydroxy-2-methyl-8-(4-(3-hydroxy-1-methyl)-piperidinyl)-4H-1-benzopyran-4-one results in increased expression of mRNA:
- Lpl (PMID 24646949)

Interactions in context:
- 5,7-dihydroxy-2-methyl-8-(4-(3-hydroxy-1-methyl)-piperidinyl)-4H-1-benzopyran-4-one inhibits the reaction [[INS1 protein co-treated with 1-Methyl-3-isobutylxanthine co-treated with Dexamethasone] results in increased expression of CCND1 protein] (PMID 24646949)
- 5,7-dihydroxy-2-methyl-8-(4-(3-hydroxy-1-methyl)-piperidinyl)-4H-1-benzopyran-4-one inhibits the reaction [[INS1 protein co-treated with 1-Methyl-3-isobutylxanthine co-treated with Dexamethasone] results in increased expression of CCNE1 protein] (PMID 24646949)
- 5,7-dihydroxy-2-methyl-8-(4-(3-hydroxy-1-methyl)-piperidinyl)-4H-1-benzopyran-4-one inhibits the reaction [[INS1 protein co-treated with 1-Methyl-3-isobutylxanthine co-treated with Dexamethasone] results in increased expression of CDK2 protein] (PMID 24646949)
- 5,7-dihydroxy-2-methyl-8-(4-(3-hydroxy-1-methyl)-piperidinyl)-4H-1-benzopyran-4-one inhibits the reaction [[INS1 protein co-treated with 1-Methyl-3-isobutylxanthine co-treated with Dexamethasone] results in increased expression of CDK4 protein] (PMID 24646949)
- 5,7-dihydroxy-2-methyl-8-(4-(3-hydroxy-1-methyl)-piperidinyl)-4H-1-benzopyran-4-one inhibits the reaction [[INS1 protein co-treated with 1-Methyl-3-isobutylxanthine co-treated with Dexamethasone] results in increased expression of CDK6 protein] (PMID 24646949)
- 5,7-dihydroxy-2-methyl-8-(4-(3-hydroxy-1-methyl)-piperidinyl)-4H-1-benzopyran-4-one inhibits the reaction [[INS1 protein co-treated with 1-Methyl-3-isobutylxanthine co-treated with Dexamethasone] results in decreased expression of CDKN1B protein] (PMID 24646949)
- 5,7-dihydroxy-2-methyl-8-(4-(3-hydroxy-1-methyl)-piperidinyl)-4H-1-benzopyran-4-one inhibits the reaction [[INS1 protein co-treated with 1-Methyl-3-isobutylxanthine co-treated with Dexamethasone] results in increased expression of CEBPB protein] (PMID 24646949)

Effects on cell and tissue processes:
- 5,7-dihydroxy-2-methyl-8-(4-(3-hydroxy-1-methyl)-piperidinyl)-4H-1-benzopyran-4-one inhibits the reaction [[INS1 protein co-treated with 1-Methyl-3-isobutylxanthine co-treated with Dexamethasone] results in increased cell population proliferation], in 3T3-L1 Cells (PMID 24646949)
- 5,7-dihydroxy-2-methyl-8-(4-(3-hydroxy-1-methyl)-piperidinyl)-4H-1-benzopyran-4-one inhibits the reaction [[INS1 protein co-treated with 1-Methyl-3-isobutylxanthine co-treated with Dexamethasone] results in increased cell population proliferation], in Embryo, Mammalian, Cell Line, Tumor (PMID 24646949)
- 5,7-dihydroxy-2-methyl-8-(4-(3-hydroxy-1-methyl)-piperidinyl)-4H-1-benzopyran-4-one inhibits the reaction [[INS1 protein co-treated with 1-Methyl-3-isobutylxanthine co-treated with Dexamethasone] results in increased DNA synthesis involved in mitotic DNA replication], in 3T3-L1 Cells (PMID 24646949)
- 5,7-dihydroxy-2-methyl-8-(4-(3-hydroxy-1-methyl)-piperidinyl)-4H-1-benzopyran-4-one inhibits the reaction [[INS1 protein co-treated with 1-Methyl-3-isobutylxanthine co-treated with Dexamethasone] results in increased fat cell differentiation], in 3T3-L1 Cells (PMID 24646949)
- 5,7-dihydroxy-2-methyl-8-(4-(3-hydroxy-1-methyl)-piperidinyl)-4H-1-benzopyran-4-one inhibits the reaction [[INS1 protein co-treated with 1-Methyl-3-isobutylxanthine co-treated with Dexamethasone] results in increased fat cell differentiation], in Embryo, Mammalian, Cell Line, Tumor (PMID 24646949)
